# Hebp1
Organism: Mus musculus
Protein name: Heme-binding protein 1

Receptors in cell-cell communication lists:
1. Fpr2 (Formyl peptide receptor 2): listed by Ding 2016, NicheNet v1
2. Fpr3: listed by Baccin 2020, Cain 2020; other ligand; curators' verdict: not expressed; PMID 15623572
3. Mtnr1a (Melatonin receptor type 1A): listed by LIANA mouse consensus, NicheNet v1; predicted
4. Ackr3 (Atypical chemokine receptor 3): listed by NicheNet v1; predicted
5. Adra2a (Alpha-2A adrenergic receptor): listed by LIANA mouse consensus
6. Agtr2 (Type-2 angiotensin II receptor): listed by NicheNet v1; predicted
7. Aplnr (Apelin receptor): listed by NicheNet v1; predicted
8. Bdkrb1 (B1 bradykinin receptor): listed by NicheNet v1; predicted
9. Bdkrb2 (B2 bradykinin receptor): listed by NicheNet v1; predicted
10. C3ar1 (C3a anaphylatoxin chemotactic receptor): listed by NicheNet v1; predicted
11. C5ar1 (C5a anaphylatoxin chemotactic receptor 1): listed by NicheNet v1; predicted
12. Ccr1 (C-C chemokine receptor type 1): listed by NicheNet v1; predicted
13. Ccr10 (C-C chemokine receptor type 10): listed by NicheNet v1; predicted
14. Ccr2 (C-C chemokine receptor type 2): listed by NicheNet v1; predicted
15. Ccr3 (Probable C-C chemokine receptor type 3): listed by NicheNet v1; predicted
16. Ccr4 (C-C chemokine receptor type 4): listed by NicheNet v1; predicted
17. Ccr5 (C-C chemokine receptor type 5): listed by NicheNet v1; predicted
18. Ccr6 (C-C chemokine receptor type 6): listed by NicheNet v1; predicted
19. Ccr7 (C-C chemokine receptor type 7): listed by NicheNet v1; predicted
20. Ccr8 (C-C chemokine receptor type 8): listed by NicheNet v1; predicted
21. Ccr9 (C-C chemokine receptor type 9): listed by NicheNet v1; predicted
22. Cxcr1 (C-X-C chemokine receptor type 1): listed by NicheNet v1; predicted
23. Cxcr2 (C-X-C chemokine receptor type 2): listed by NicheNet v1; predicted
24. Cxcr3 (C-X-C chemokine receptor type 3): listed by NicheNet v1; predicted
25. Cxcr4 (C-X-C chemokine receptor type 4): listed by NicheNet v1; predicted
26. Cxcr5 (C-X-C chemokine receptor type 5): listed by NicheNet v1; predicted
27. Cxcr6 (C-X-C chemokine receptor type 6): listed by NicheNet v1; predicted
28. Egfr (Epidermal growth factor receptor): listed by NicheNet v1; predicted
29. Fpr1 (N-formyl peptide receptor 1): listed by NicheNet v1; predicted
30. Galr1 (Galanin receptor type 1): listed by NicheNet v1; predicted
31. Galr2 (Galanin receptor type 2): listed by NicheNet v1; predicted
32. Galr3 (Galanin receptor type 3): listed by NicheNet v1; predicted
33. Grm4 (Metabotropic glutamate receptor 4): listed by NicheNet v1; predicted
34. Grm7 (Metabotropic glutamate receptor 7): listed by LIANA mouse consensus
35. Hrh3 (Histamine H3 receptor): listed by NicheNet v1; predicted
36. Hrh4 (Histamine H4 receptor): listed by NicheNet v1; predicted
37. Htr1a (5-hydroxytryptamine receptor 1A): listed by NicheNet v1; predicted
38. Htr1b (5-hydroxytryptamine receptor 1B): listed by NicheNet v1; predicted
39. Htr1d (5-hydroxytryptamine receptor 1D): listed by NicheNet v1; predicted
40. Htr1f (5-hydroxytryptamine receptor 1F): listed by NicheNet v1; predicted
41. Htr5a (5-hydroxytryptamine receptor 5A): listed by NicheNet v1; predicted
42. Lpar1 (Lysophosphatidic acid receptor 1): listed by NicheNet v1; predicted
43. Lpar2 (Lysophosphatidic acid receptor 2): listed by NicheNet v1; predicted
44. Mchr1 (Melanin-concentrating hormone receptor 1): listed by NicheNet v1; predicted
45. Mtnr1b (Melatonin receptor type 1B): listed by NicheNet v1; predicted
46. Nmur1 (Neuromedin-U receptor 1): listed by NicheNet v1; predicted
47. Nmur2 (Neuromedin-U receptor 2): listed by NicheNet v1; predicted
48. Npbwr1 (Neuropeptides B/W receptor type 1): listed by NicheNet v1; predicted
49. Npy1r (Neuropeptide Y receptor type 1): listed by NicheNet v1; predicted
50. Npy2r (Neuropeptide Y receptor type 2): listed by NicheNet v1; predicted
51. Npy4r (Neuropeptide Y receptor type 4): listed by NicheNet v1; predicted
52. Npy5r (Neuropeptide Y receptor type 5): listed by NicheNet v1; predicted
53. Oprd1 (Delta-type opioid receptor): listed by NicheNet v1; predicted
54. Oprk1 (Kappa-type opioid receptor): listed by NicheNet v1; predicted
55. Oprl1 (Nociceptin receptor): listed by NicheNet v1; predicted
56. Oprm1 (Mu-type opioid receptor): listed by NicheNet v1; predicted
57. P2ry14 (P2Y purinoceptor 14): listed by NicheNet v1; predicted
58. Ptgdr2 (Prostaglandin D2 receptor 2): listed by NicheNet v1; predicted
59. Rxfp3 (Relaxin-3 receptor 1): listed by NicheNet v1; predicted
60. Rxfp4 (Relaxin-3 receptor 2): listed by NicheNet v1; predicted
61. Sstr1 (Somatostatin receptor type 1): listed by NicheNet v1; predicted
62. Sstr2 (Somatostatin receptor type 2): listed by NicheNet v1; predicted
63. Sstr3 (Somatostatin receptor type 3): listed by NicheNet v1; predicted
64. Sstr4 (Somatostatin receptor type 4): listed by NicheNet v1; predicted
65. Sstr5 (Somatostatin receptor type 5): listed by NicheNet v1; predicted